Type: synthetic organic

Targets:
CYP19A1 [CYP19A1] (inhibitor, inhibition; pKi 5.4; human; PMID 21390495)
CYP19A1 [CYP19A1] (inhibitor, inhibition; pIC50 5.2; human; PMID 21814747)

Ligand: endoxifen